MNXR133777: Purine-nucleoside phosphorylase (Adenosine)

Reaction: alpha-D-ribose 1-phosphate + adenine = adenosine + phosphate
Mass and charge balanced.
Compounds:
- alpha-D-ribose 1-phosphate (MNXM1103205; chebi:57720), C5H9O8P, charge -2, SMILES O=P([O-])([O-])O[C@H]1O[C@H](CO)[C@@H](O)[C@H]1O
- adenine (MNXM168; chebi:16708), C5H5N5, charge 0, SMILES NC1=C2N=CNC2=NC=N1
- adenosine (MNXM1105760; chebi:16335), C10H13N5O4, charge 0, SMILES NC1=NC=NC2=C1N=CN2[C@@H]1O[C@H](CO)[C@@H](O)[C@H]1O
- phosphate (MNXM9; chebi:43474), HO4P, charge -2, SMILES [H]OP(=O)([O-])[O-]
EC numbers: 2.4.2.1 (purine-nucleoside phosphorylase); 2.4.2.28 (S-methyl-5'-thioadenosine phosphorylase)

The same reaction in each source database:
- BiGG PUNP1 (Purine-nucleoside phosphorylase (Adenosine)): Adenine + Alpha-D-Ribose 1-phosphate = Adenosine + Phosphate
- BiGG PUNP1_1 (Purine-nucleoside phosphorylase (Adenosine)): Adenine + Alpha-D-Ribose 1-phosphate = Adenosine + H+ + Phosphate
- BiGG PUNP1m (Purine nucleoside phosphorylase Adenosine mitochondrial): Adenine + Alpha-D-Ribose 1-phosphate = Adenosine + Phosphate
- KEGG R01561 (adenosine:phosphate alpha-D-ribosyltransferase): Adenosine + Orthophosphate <=> Adenine + alpha-D-Ribose 1-phosphate
- MetaCyc ADENPHOSPHOR-RXN: adenosine + phosphate <=> adenine + alpha-D-ribose-1-phosphate
- Rhea 27642: adenosine + phosphate = alpha-D-ribose 1-phosphate + adenine
- SABIO-RK 133: Phosphate + Adenosine = Adenine + alpha-D-Ribose 1-phosphate
- SABIO-RK 8825: Phosphate + Adenosine = Adenine + D-Ribose 1-phosphate
- ModelSEED rxn01138 (Adenosine:phosphate alpha-D-ribosyltransferase; Adenosine:orthophosphate ribosyltransferase; Purine nucleoside phosphorylase; R01561; adenosine phosphorylase; purine-nucleoside phosphorylase (Adenosine); purine-nucleosidephosphorylase-Adenosine): Phosphate + Adenosine = Adenine + Ribose 1-phosphate
- ModelSEED rxn30188 (Purine nucleoside phosphorylase; Adenosine:orthophosphate ribosyltransferase; Adenosine:phosphate alpha-D-ribosyltransferase; PNP1_10; adenosine phosphorylase; purine-nucleoside phosphorylase (Adenosine); purine-nucleosidephosphorylase-Adenosine): Phosphate + Adenosine = Adenine + Ribose 1-phosphate
- VMH PUNP1: hydrogenphosphate + Adenosine => Adenine + alpha-D-Ribose 1-phosphate
